Type: protein
Organism: Homo sapiens

Curated causal relations that act on it:
- IL23R (Interleukin-23 receptor) up-regulates [this protein] (indirect).
  Evidence (PMID 12023369; Homo sapiens, T-lymphocyte): Il-23 activates the same jak-stat signaling molecules as il-12: jak2, tyk2, and stat1, -3, -4, and -5, but [this protein] activation is substantially weaker and different dna-binding stat complexes form in response to il-23 compared with il-12.
- IL12A (Interleukin-12 subunit alpha) up-regulates the activity of [this protein] by binding.
  Evidence (PMID 11120802; Homo sapiens, Th1 cell): [this protein] activation by IL-12 is required for the function of multiple cytokine pathways that result in IFN-gamma induction.
- JAK2 (Tyrosine-protein kinase JAK2) up-regulates [this protein] by phosphorylation at Tyr693 (TERGDKGyVPSVFIP).
  Evidence (PMID 16324152; Homo sapiens, T-lymphocyte): Janus family tyrosine kinases jak2 and tyk2, which in turn phosphorylate [this protein] on tyrosine 693. The p38 mitogen-activated protein kinase (mapk) signaling pathway is also activated in response to il-12, followed by phosphorylation of [this protein] on serine 721, which is required for [this protein] full transcriptional activity
- MAP2K6 (Dual specificity mitogen-activated protein kinase kinase 6) up-regulates the activity of [this protein] by phosphorylation at Ser721 (PSDLLPMsPSVYAVL).
  Evidence (PMID 10961885; Mus musculus, NIH-3T3 cell): MKK6, phosphorylate [this protein] on serine 721. IL-12 induces [this protein] phosphorylation on serine 721 and that mutation of serine 721 interferes with [this protein] transcriptional activity.
- MAPK14 (Mitogen-activated protein kinase 14) up-regulates [this protein] by phosphorylation at Ser721 (PSDLLPMsPSVYAVL).
  Evidence (PMID 17502367; Homo sapiens): All stats are phosphorylated on at least one serine residue in their tad specifically, ser727 in stats 1 and 3 and ser721 in [this protein]. Stat serine kinases have been identified through the use of inhibitors, dominant-negative alleles, and in vitro kinase assays. They include mapk (p38mapk: stats 1, 3, 4;erk: stat3, 5;jnk: stat3), pkc_ (stat1, stat3), mtor (stat3), nlk (stat3 (42)), and camkii and ikk_ (stat1 (39, 40, 43)).STAT Serine phosphorylation regulates transcriptional activity (see below).
- TYK2 (Non-receptor tyrosine-protein kinase TYK2) up-regulates the activity of [this protein] by phosphorylation at Tyr693 (TERGDKGyVPSVFIP).
  Evidence (PMID 16324152; Homo sapiens): IL-12 activates the Janus family tyrosine kinases JAK2 and Tyk2, which in turn phosphorylate [this protein] on tyrosine 693.

Regulated entity: STAT4
Identifier: Q14765
Protein name: Signal transducer and activator of transcription 4